Text mining of the figure suggests these Homo sapiens genes: APC, CTNNB1, LATS2, DACT2, BCL9

Caption: Schematic representing the molecular mechanism of transcriptional repression in TCF/LEF-dependent Wnt outcomes. Β-catenin-TCF/LEF-regulated transcription can be inhibited via various mechanisms, including 1. interfering with the interaction between β-catenin and TCF/LEF, as shown for ICAT (aka CNNTBIP1, β-catenin-interacting protein 1), DACT2 (Dapper homolog 2), Chibby, CtBP (C-terminal-binding protein 1), 2. binding with β-catenin to facilitate its nuclear export, such as Chibby and CtBP, 3. interfering with the interaction between β-catenin and its co-activators, such as ICAT—targeting the β-catenin-p300 complex and LATS2—targeting the β-catenin-BCL9 complex and 4. interfering with the binding of TCF/LEF to DNA, such as OSX (Osterix).
Paper: Transcriptional Regulation of Wnt/β-Catenin Pathway in Colorectal Cancer. Jia Bian, et al. Cells. 2020 Sep;9(9):2125. PMC7564852, Figure 4
Pathway figure: Schematic representing the molecular mechanism of transcriptional repression in TCF/LEF-dependent Wnt outcomes
